L-tryptophan biosynthesis in Maricaulis maris (strain MCS10) (Caulobacter maris)

Class: Amino-acid biosynthesis

Sub-pathway: L-tryptophan from chorismate
Step 2 of 5: Anthranilate phosphoribosyltransferase, gene trpD (Mmar10_1400), UniProt Q0APU5, EC 2.4.2.18
  N-(5-phospho-beta-D-ribosyl)anthranilate + diphosphate = 5-phospho-alpha-D-ribose 1-diphosphate + anthranilate [RHEA:11768]
  Cofactors: Mg(2+)
  Evidence for the pathway: by sequence model
Step 3 of 5: N-(5'-phosphoribosyl)anthranilate isomerase, gene trpF (Mmar10_0094), UniProt Q0ATJ7, EC 5.3.1.24
  N-(5-phospho-beta-D-ribosyl)anthranilate = 1-(2-carboxyphenylamino)-1-deoxy-D-ribulose 5-phosphate [RHEA:21540]
  Evidence for the pathway: by sequence model
